Ferulaldehyde (cpd01733) in ModelSEED biochemistry

formula C10H10O3, charge 0, mass 178.0; SMILES COc1cc(/C=C/C=O)ccc1O; InChIKey DKZBBWMURDFHNE-NSCUHMNNSA-N

Synonyms: (E)-coniferaldehyde; 3-(4-hydroxy-3-methoxyphenyl)prop-2-enal; 4-Hydroxy-3-methoxycinnamaldehyde; 4-hydroxy-3-methoxycinnamaldehyde; 4-hydroxy-3-methoxycinnamic aldehyde; Coniferaldehyde; Coniferyl aldehyde; coniferaldehyde

KEGG C02666; MetaCyc CONIFERYL-ALDEHYDE; ChEBI 16547; BiGG conialdh

Formed in:
- NADP + Coniferol <=> NADPH + H+ + Ferulaldehyde (rxn01887, EC 1.1.1.194, 1.1.1.195)
- S-Adenosyl-L-methionine + Caffeyl aldehyde <=> S-Adenosyl-homocysteine + H+ + Ferulaldehyde (rxn04428, EC 2.1.1.68)
- H+ [outside] + Ferulaldehyde [third compartment] <=> H+ [inside] + Ferulaldehyde [inside] (rxn12399)
- NAD + Coniferol <=> NADH + H+ + Ferulaldehyde (rxn12675)
- Ferulaldehyde [inside] <=> Ferulaldehyde [outside] (rxn32505)
Consumed in:
- NADP + CoA + Ferulaldehyde <=> NADPH + H+ + Feruloyl-CoA (rxn01570, EC 1.2.1.44)
- H2O + NAD + Ferulaldehyde <=> NADH + 2 H+ + Ferulate (rxn03970, EC 1.2.1.68)
- H2O + NADP + Ferulaldehyde <=> NADPH + 2 H+ + Ferulate (rxn03971, EC 1.2.1.68)
- NADPH + O2 + H+ + Ferulaldehyde => H2O + NADP + 5-Hydroxyconiferaldehyde (rxn04426, EC 1.14.13.-)
- NADPH + H+ + Ferulaldehyde => NADP + dihydroconiferyl aldehyde (rxn21074)
- H2O + Ferulaldehyde + NAD-P-OR-NOP <=> 2 H+ + Ferulate + NADH-P-OR-NOP (rxn22875, EC 1.2.1.68)
- Ferulaldehyde + UDP-GLUCOSE => UDP + H+ + coniferaldehyde glucoside (rxn25370, EC 2.4.1.-)
- UDP-glucose + Ferulaldehyde => UDP + H+ + coniferaldehyde glucoside (rxn25371, EC 2.4.1.-)
- NADPH + O2 + Ferulaldehyde => NADP + 5-Hydroxyconiferaldehyde (rxn30777)
- NAD + Ferulaldehyde => NADH + Ferulate (rxn30781)
- NADP + Ferulaldehyde => NADPH + Ferulate (rxn30782)
- O2 + Ferulaldehyde + Reduced flavin <=> H2O + H+ + 5-Hydroxyconiferaldehyde + Flavin (rxn45793)